Organism: Homo sapiens
Location: Membrane; Multi-pass membrane protein (Probable)
General function: Involved in ion channel activity
Specific function: Receptor-activated non-selective cation channel involved in detection of sensations such as coolness, by being activated by cold temperature below 25 degrees Celsius. Activated by icilin, eucalyptol, menthol, cold and modulation of intracellular pH. Involved in menthol sensation. Permeable for monovalent cations sodium, potassium, and cesium and divalent cation calcium. Temperature sensing is tightly linked to voltage-dependent gating. Activated upon depolarization, changes in temperature resulting in graded shifts of its voltage-dependent activation curves. The chemical agonists menthol functions as a gating modifier, shifting activation curves towards physiological membrane potentials. Temperature sensitivity arises from a tenfold difference in the activation energies associated with voltage-dependent opening and closing
Domains: Ion_trans (PF00520)

Associated metabolites
Calcium; Sodium; Menthol (PMID 12654248, 14757700, 15046718, 15190109, 15311065, 7529306, 11752352)

Gene Ontology
Component: membrane; cell part
Function: ion channel activity; substrate-specific transmembrane transporter activity; ion transmembrane transporter activity; transmembrane transporter activity; transporter activity
Process: ion transport; transport; establishment of localization; transmembrane transport

References
PMID 15489334, PMID 11325849, PMID 12858355, PMID 15306801

Protein: Transient receptor potential cation channel subfamily M member 8 (gene TRPM8, UniProt Q7Z2W7, HMDBP02232, locus 2q37.1); also called LTrpC-6, LTrpC6, Long transient receptor potential channel 6, Transient receptor potential p8, Trp-p8